Text mining of the figure suggests these Mus musculus genes: Fasl, Fas, Tcm, Cd4

Caption: In the protective model of live-attenuated sporozoite vaccines [irradiated sporozoites (irrSPZs) or genetically attenuated parasites (GAPs)], elimination of pre-erythrocytic-stage parasites is primarily dependent on antigen-specific and major histocompatability complex (MHC)-restricted CD8+ T cells, whereas recombinant vaccines, such as the CSP-based RTS,S vaccine, are primarily dependent on CD4+ T cells. Naive CD8+ T cells can be primed by dendritic cells (DCs) that encounter SPZs at skin-draining lymph nodes, by parasite-traversed or -infected hepatocytes in the liver (direct priming), or by other DCs that uptake antigens provided by traversed and infected hepatocytes, or hepatocytes that die in the liver (crosspriming). Primed CD8+ T cells will then proliferate and differentiate to effector (TEM) or central memory (TCM) CD8+ T cells. CD8+ T cells can mediate killing of liver stage (LS)-infected hepatocytes via several mechanisms: (a) release of perforin and granzyme B, which causes necrosis of the infected hepatocyte; (b) apoptosis, a programmed cell death through the Fas–FasL signalling pathway; (c) release of IFN-γ, via signal transducers associated with transcription (STAT) to activate inducible nitric oxide synthase (iNOS), which then induces the NO pathway to destroy the infected hepatocyte; (d) IFN-γ can also promote IL-12 release from DCs, macrophages or other cells to activate the natural killer (NK) and CD4+ T cells that consequently increase the IFN-γ-dependent killing of LS-infected hepatocytes
Paper: Advances and challenges in malaria vaccine development. Ruobing Wang, et al. Expert Rev Mol Med. ;11:e39-e39. PMC2943423, F1
Pathway figure: Advances and challenges in malaria vaccine development
